Methanogenesis from acetate in Methanosarcina thermophila

Class: One-carbon metabolism

Member: Acetyl-CoA decarbonylase/synthase complex subunit alpha 1, gene cdhA1, UniProt Q08368, EC 1.2.7.4
  CO + 2 oxidized [2Fe-2S]-[ferredoxin] + H2O = 2 reduced [2Fe-2S]-[ferredoxin] + CO2 + 2 H(+) [RHEA:21040]
  Cofactors: [4Fe-4S] cluster, [Ni-4Fe-4S] cluster
  Evidence for the pathway: by sequence model
Member: Acetyl-CoA decarbonylase/synthase complex subunit alpha 2, gene cdhA2, UniProt Q9C4Z4, EC 1.2.7.4
  CO + 2 oxidized [2Fe-2S]-[ferredoxin] + H2O = 2 reduced [2Fe-2S]-[ferredoxin] + CO2 + 2 H(+) [RHEA:21040]
  Cofactors: [4Fe-4S] cluster, [Ni-4Fe-4S] cluster
  Function: Part of the ACDS complex that catalyzes the reversible cleavage of acetyl-CoA, allowing growth on acetate as sole source of carbon and energy. The alpha-epsilon subcomponent functions as a carbon monoxide dehydrogenase.
  Evidence for the pathway: by sequence model
Member: Acetyl-CoA decarbonylase/synthase complex subunit epsilon 1, gene cdhB1, UniProt P72020
  Function: Part of a complex that catalyzes the reversible cleavage of acetyl-CoA, allowing growth on acetate as sole source of carbon and energy. The alpha-epsilon subcomponent functions as a carbon monoxide dehydrogenase. The precise role of the epsilon subunit is unclear; it may have a stabilizing role within the alpha(2)epsilon(2) component and/or be involved in electron transfer to FAD during a potential FAD-mediated CO oxidation.
  Evidence for the pathway: by sequence model
Member: Acetyl-CoA decarbonylase/synthase complex subunit epsilon 2, gene cdhB2, UniProt Q9C4Z3
  Function: Part of a complex that catalyzes the reversible cleavage of acetyl-CoA, allowing growth on acetate as sole source of carbon and energy. The alpha-epsilon subcomponent functions as a carbon monoxide dehydrogenase. The precise role of the epsilon subunit is unclear; it may have a stabilizing role within the alpha(2)epsilon(2) component and/or be involved in electron transfer to FAD during a potential FAD-mediated CO oxidation.
  Evidence for the pathway: by sequence model
Member: Acetyl-CoA decarbonylase/synthase complex subunit beta 1, gene cdhC1, UniProt P72021, EC 2.3.1.169
  Co(I)-[corrinoid Fe-S protein] + acetyl-CoA + H(+) = methyl-Co(III)-[corrinoid Fe-S protein] + CO + CoA [RHEA:45212]
  Cofactors: [Ni-Fe-S] cluster
Member: Acetyl-CoA decarbonylase/synthase complex subunit beta 2, gene cdhC2, UniProt Q9V2Z4, EC 2.3.1.169
  Co(I)-[corrinoid Fe-S protein] + acetyl-CoA + H(+) = methyl-Co(III)-[corrinoid Fe-S protein] + CO + CoA [RHEA:45212] PMID:12464601
  Cofactors: [Ni-Fe-S] cluster
Member: Acetyl-CoA decarbonylase/synthase complex subunit delta 1, gene cdhD1, UniProt Q50538
  Function: Part of a complex that catalyzes the reversible cleavage of acetyl-CoA, allowing growth on acetate as sole source of carbon and energy. Probably maintains the overall quaternary structure of the ACDS complex.
Member: Acetyl-CoA decarbonylase/synthase complex subunit delta 2, gene cdhD2, UniProt Q9C4Z1
  Function: Part of a complex that catalyzes the reversible cleavage of acetyl-CoA, allowing growth on acetate as sole source of carbon and energy. Probably maintains the overall quaternary structure of the ACDS complex (By similarity).
Member: Acetyl-CoA decarbonylase/synthase complex subunit gamma 1, gene cdhE1, UniProt Q50539, EC 2.1.1.245
  5,6,7,8-tetrahydrosarcinapterin + methyl-Co(III)-[corrinoid Fe-S protein] = 5-methyltetrahydrosarcinapterin + Co(I)-[corrinoid Fe-S protein] + H(+) [RHEA:45196] PMID:8626532
  Cofactors: corrinoid, [4Fe-4S] cluster
  Evidence for the pathway: by sequence model
Member: Acetyl-CoA decarbonylase/synthase complex subunit gamma 2, gene cdhE2, UniProt Q9C4Z0, EC 2.1.1.245
  5,6,7,8-tetrahydrosarcinapterin + methyl-Co(III)-[corrinoid Fe-S protein] = 5-methyltetrahydrosarcinapterin + Co(I)-[corrinoid Fe-S protein] + H(+) [RHEA:45196]
  Cofactors: corrinoid, [4Fe-4S] cluster
  Function: Part of a complex that catalyzes the reversible cleavage of acetyl-CoA, allowing growth on acetate as sole source of carbon and energy.
  Evidence for the pathway: by sequence model
